Pathway figure: Building on clinical evidence that identifies a distinct subset of GSDME-positive hepatocellular carcinoma (HCC), we developed a biomimetic nanoplatform (CRRPE NPs) to leverage this unique target
Paper: Leveraging the crosstalk between cGAS-STING and pyroptosis by nanomedicine to enhance antitumor immunity. Yumin Wang, et al. J Nanobiotechnology. 2026;24(NA). PMC13227771, F14
Candidate Homo sapiens genes, from OCR of the figure and alias matching: NPS, GSDME, CD47, CGAS, IRF3

Caption: Building on clinical evidence that identifies a distinct subset of GSDME-positive hepatocellular carcinoma (HCC), we developed a biomimetic nanoplatform (CRRPE NPs) to leverage this unique target. This system enables highly efficient intracellular delivery of platinum (Pt), shifting the dominant cell death mode from slow apoptosis to prompt and potent pyroptosis. The proposed mechanism is illustrated schematically: when the intracellular concentration of co-delivered CDDP exceeds a threshold, it activates the systemic STING pathway, initiating adaptive immunity via GSDME cleavage-induced pyroptosis. Simultaneously, the complementary component RRx-001 downregulates CD47, repolarizing tumor-associated macrophages (TAMs) to an M1 phenotype for pro-inflammatory mediator release, thereby further enhancing the adaptive immune response and offering a combined innate and adaptive immunotherapeutic strategy for HCC
